neocarratetraose 4-O-disulfate (cpd23881) in ModelSEED biochemistry

formula C24H36O25S2, charge -2, mass 790.0; SMILES O=S(=O)([O-])O[C@@H]1[C@H](O[C@H]2O[C@@H]3CO[C@H]([C@H]2O)[C@H]3O[C@@H]2O[C@H](CO)[C@H](OS(=O)(=O)[O-])[C@H](O[C@H]3O[C@@H]4CO[C@@H]([C@H]4O)[C@H]3O)[C@H]2O)[C@@H](O)[C@H](O)O[C@@H]1CO; InChIKey PPWBJIYNGRTPNY-OKPLKWSVSA-L

MetaCyc CPD-13446

Formed in:
- H2O + kappa-Carrageenan <=> 3,6-anhydro-alpha-D-galactopyranosyl-(1->3)-4-O-sulfo-D-galactose + neocarratetraose 4-O-disulfate (rxn18000, EC 3.2.1.83)
Consumed in:
- H2O + neocarratetraose 4-O-disulfate <=> Sulfate + H+ + neocarratetraose 4-O-sulfate (rxn22904, EC 3.1.6.-)